Pathway figure: Pathways of mitochondrial quality control
Paper: Mitochondria-associated programmed cell death as a therapeutic target for age-related disease. Thanh T. Nguyen, et al. Exp Mol Med. 2023 Aug;55(8):1595-1619. PMC10474116, F3
Automatic matches of the figure's words to Homo sapiens gene names (unchecked): NRF1, ATF5, ATF4, YME1L1, CLPP, ENDOG, FUNDC1, BNIP3

Caption: a Activation of the UPRmtpathway is triggered by the accumulation of unfolded proteins in the mitochondrial matrix, expression of mitochondrial protein import components, and upregulation of chaperones and proteases for reestablishing mitochondrial proteostasis. b Molecular chaperones and proteolytic enzymes in the mitochondria perform a major function in refolding or destroying mitochondrial misfolded and unfolded proteins. c Mitochondrial proteins are likely to be decomposed by being transported to lysosomes, where vesicles formed from mitochondrial tubules seize specific mitochondrial cargos for lysis. d Fragmented dysfunctional mitochondria are removed by mitophagy. Bnip3, FUNDC1, and NIX are mitophagy receptors that bind LC3 to tether mitochondria to autophagosomes. OMM proteins and Parkin are ubiquitinated when PINK1 phosphorylates proteins on the surface of depolarized mitochondria. The p62 adaptor can recognize ubiquitinated proteins to initiate mitophagy. UPRmt mitochondrial Unfolded Protein Response, MURE Mitochondrial Unfolded Protein Response Element, ATF Activating Transcription Factor, NRF Nuclear Respiratory Factor, HSP Heat Shock Protein, LC3 microtubule-associated protein Light Chain 3, Bnip3 Bcl-2 interacting protein 3, Ub Ubiquitin, PINK1 PTEN-induced kinases 1.
